Candidate Homo sapiens genes, from OCR of the figure and alias matching: IRAK4, MYD88, TRAF6

Caption: SIRS signaling: inflammatory pathways during shock and cytokine storm and the production of soluble cytokine receptor antagonists. Damaged tissue during the first hit releases pattern recognition receptors (PRRs), which initially activate Toll-like receptors (TLRs) on immune system cells (antigen-presenting cells, T cells, B cells, regulatory T cells, etc.). These, in turn, promote the release of pro-inflammatory cytokines, with the magnitude of this inflammatory response depending on both the extent of the first hit and the patient’s pre-existing comorbid state. Regardless of the scenario, the immune system initiates signaling pathways that involve the dimerization and activation of cytokine and Toll-like receptors (TLRs). Through their intracellular Toll/interleukin-1 receptor (TIR) domain, these receptors facilitate the formation of signaling platforms that enable the phosphorylation of MyD88. Once phosphorylated, MyD88 triggers the formation and activation of the IRAK4/IRAK1/IRAK2 complex, which subsequently interacts with TRAF6. TRAF6, in turn, activates two critical pathways: (1) the IKKα/IKKβ/IKKγ complex, leading to NF-κB phosphorylation and activation, and (2) the MAPK signaling pathway, involving ASK1, TAK1, MEKK1, and MEKK3. Both pathways synergistically enhance the cellular response to stress, promoting pro-inflammatory activity, oxidative stress (ROS and RNS) in the endoplasmic reticulum and mitochondria, and the release of inflammatory mediators. While this response is initially necessary for damage containment and tissue repair, its persistence can lead to an excessive pro-inflammatory state. Depending on the cell type undergoing this adaptive process (endothelial cells, epithelial cells, immune cells, or damaged cells) and the duration of shock progression, the inflammatory response may become overwhelming, leading to a dominant SIRS state. This results in an excessive release of pro-inflammatory cytokines, culminating in a cytokine storm, which, rather than being protective, exacerbates tissue damage and systemic inflammation. Graphical elements: Solid red arrows indicate the direct effect of ischemia/reperfusion injury and shock progression. Dashed red arrows represent the resulting intracellular oxidative damage. Black dashed arrows with triangular heads indicate signal transduction activation between receptors and intracellular mediators. Black dashed arrows with double heads represent cyclic organelle damage and feedback mechanisms. These arrows help visualize the direction and intensity of molecular events described above
Paper: Role of Ischemia/Reperfusion and Oxidative Stress in Shock State. Yarielis Ivette Vázquez-Galán, et al. Cells. 2025 Jun;14(11). PMC12154509, F4
Pathway figure: SIRS signaling: inflammatory pathways during shock and cytokine storm and the production of soluble cytokine receptor antagonists
